Target: SLC15A4
Organism: Homo sapiens
Identifier: Q8N697
Protein name: Solute carrier family 15 member 4

Regulation collected from pathway and interaction resources:
- FOXP3 (Forkhead box protein P3) regulates transcription of SLC15A4 [HTRIdb; PMID 20554955]
- STAT6 (Signal transducer and activator of transcription 6) regulates transcription of SLC15A4 [PAZAR; PMID 21828071]
- Binding partners, no direction known: GLP1R [HINT, Lit-BM-17; PMID 23864651, 28597972]; TASL [HINT, IntAct; PMID 32433612, 33961781, 37863913, 28514442]

Intercellular roles and location: cell surface, extracellular, intracellular, receptor, transmembrane, transporter